Reaction: diphosphate (MNXM11) + pristanoyl-CoA (MNXM1363884) + AMP (MNXM728294) = 2,6,10,14-tetramethylpentadecanoate (MNXM3342) + ATP (MNXM3) + CoA (MNXM727276)
Mass and charge balanced.

The same reaction in each source database:
- BiGG: AMP C10H12N5O7P + Diphosphate + Pristanoyl-CoA; 2,6,10,14-tetramethylpentadecanoyl-CoA = ATP C10H12N5O13P3 + Coenzyme A + Pristanic acid
- MetaCyc: pristanate + coenzyme A + ATP => pristanoyl-CoA + diphosphate + AMP
- Rhea: 2,6,10,14-tetramethylpentadecanoate + ATP + CoA = pristanoyl-CoA + AMP + diphosphate
- ModelSEED: ATP + CoA + pristanate = PPi + AMP + H+ + 2,6,10,14-tetramethylpentadecanoyl-CoA
- VMH: ATP + Coenzyme A + pristanic acid => AMP + Diphosphate + pristanoyl coa
- VMH: Coenzyme A + ATP + pristanic acid => AMP + Diphosphate + pristanoyl coa

Names: Fatty-acid--CoA ligase; Fatty acid activation(C15)x; long-chain-fatty-acid--CoA ligase
EC numbers: 6.2.1.3 (long-chain-fatty-acid--CoA ligase)
Source identifiers: BiGG FACOAL191, BiGG FAOXC15ATPx, MetaCyc RXN66-484, Rhea 47264, ModelSEED rxn46692, VMH FACOAL191, VMH FAOXC15ATPx
MetaNetX MNXR191024
